Pathway: glycolysis
Organism: Prochlorococcus marinus subsp. pastoris (strain CCMP1986 / NIES-2087 / MED4)

Class: Carbohydrate degradation

Sub-pathway: D-glyceraldehyde 3-phosphate and glycerone phosphate from D-glucose
Step 2 of 4: Glucose-6-phosphate isomerase, gene pgi (PMM0890), UniProt Q7V1I1, EC 5.3.1.9
  alpha-D-glucose 6-phosphate = beta-D-fructose 6-phosphate [RHEA:11816]
  Location: Cytoplasm
  Function: Catalyzes the reversible isomerization of glucose-6-phosphate to fructose-6-phosphate.
  Evidence for the pathway: by sequence model

Sub-pathway: D-glyceraldehyde 3-phosphate from glycerone phosphate
Step 1 of 1: Triosephosphate isomerase, gene tpiA (PMM0829), UniProt Q7V1N4, EC 5.3.1.1
  D-glyceraldehyde 3-phosphate = dihydroxyacetone phosphate [RHEA:18585]
  Location: Cytoplasm
  Function: Involved in the gluconeogenesis. Catalyzes stereospecifically the conversion of dihydroxyacetone phosphate (DHAP) to D-glyceraldehyde-3-phosphate (G3P).
  Evidence for the pathway: by sequence model

Sub-pathway: pyruvate from D-glyceraldehyde 3-phosphate
Step 2 of 5: Phosphoglycerate kinase, gene pgk (PMM0195), UniProt Q7V390, EC 2.7.2.3
  (2R)-3-phosphoglycerate + ATP = (2R)-3-phospho-glyceroyl phosphate + ADP [RHEA:14801]
  Location: Cytoplasm
  Evidence for the pathway: by sequence model
Step 3 of 5: 2,3-bisphosphoglycerate-independent phosphoglycerate mutase, gene gpmI (PMM1434), UniProt Q7V051, EC 5.4.2.12
  (2R)-2-phosphoglycerate = (2R)-3-phosphoglycerate [RHEA:15901]
  Cofactors: Mn(2+)
  Evidence for the pathway: by sequence model
Step 4 of 5: Enolase, gene eno (PMM0208), UniProt Q7V377, EC 4.2.1.11
  (2R)-2-phosphoglycerate = phosphoenolpyruvate + H2O [RHEA:10164]
  Cofactors: Mg(2+)
  Location: Cytoplasm. Secreted. Cell surface
  Evidence for the pathway: by sequence model
